C40 Carotenoid Biosynthesis (MetaCyc pathway class)

ModelSEED biochemistry holds 187 reactions in this class.

Broader classes: Tetraterpenoid Biosynthesis; Carotenoid Biosynthesis; Terpenoid Biosynthesis; Secondary Metabolite Biosynthesis

Narrower classes: Apocarotenoid Biosynthesis; Isorenieratene Biosynthesis; Lycopene Biosynthesis

Pathways whose reactions all fall in this class (37):
- β-carotene biosynthesis (2 reactions)
- β-carotene biosynthesis (engineered) (8 reactions)
- δ-carotene biosynthesis (1 reactions)
- 2,2'-dihydroxyketocarotenoids biosynthesis (6 reactions)
- astaxanthin biosynthesis (bacteria, fungi, algae) (19 reactions)
- astaxanthin biosynthesis (flowering plants) (10 reactions)
- astaxanthin dirhamnoside biosynthesis (1 reactions)
- bixin biosynthesis (5 reactions)
- canthaxanthin biosynthesis (9 reactions)
- capsanthin and capsorubin biosynthesis (6 reactions)
- chlorobactene biosynthesis (2 reactions)
- crocetin biosynthesis (7 reactions)
- crocetin esters biosynthesis (12 reactions)
- diadinoxanthin and diatoxanthin interconversion (2 reactions)
- diadinoxanthin and fucoxanthin biosynthesis (5 reactions)
- echinenone and zeaxanthin biosynthesis (Synechocystis) (6 reactions)
- flexixanthin biosynthesis (5 reactions)
- isorenieratene biosynthesis I (actinobacteria) (4 reactions)
- isorenieratene biosynthesis II (Chlorobiaceae) (2 reactions)
- lactucaxanthin biosynthesis (3 reactions)
- lauryl-hydroxychlorobactene glucoside biosynthesis (3 reactions)
- lutein biosynthesis (4 reactions)
- myxol-2' fucoside biosynthesis (10 reactions)
- neoxanthin biosynthesis (2 reactions)
- neurosporaxanthin biosynthesis (7 reactions)
- neurosporene biosynthesis (5 reactions)
- nostoxanthin biosynthesis (2 reactions)
- okenone biosynthesis (5 reactions)
- spheroidene and spheroidenone biosynthesis (8 reactions)
- spirilloxanthin and 2,2'-diketo-spirilloxanthin biosynthesis (11 reactions)
- superpathway of carotenoid biosynthesis in plants (43 reactions)
- synechoxanthin biosynthesis (12 reactions)
- trans-lycopene biosynthesis I (6 reactions)
- trans-lycopene biosynthesis II (oxygenic phototrophs and green sulfur bacteria) (18 reactions)
- violaxanthin, antheraxanthin and zeaxanthin interconversion (12 reactions)
- zeaxanthin biosynthesis (4 reactions)
- zeaxanthin-β-D-diglucoside biosynthesis (4 reactions)